Possible Mus musculus genes, matched automatically to the figure's text: Cm, Cat, H2, H20, thf, ci

Caption: O-3223 synthesis pathway.
Paper: The CB2 cannabinoid receptor-selective agonist O-3223 reduces pain and inflammation without apparent cannabinoid behavioral effects. Steven G. Kinsey, et al. Neuropharmacology. ;60(2-3):244-251. PMC3021987, F1
Pathway figure: O-3223 synthesis pathway
